Cartoon illustrating the role of RAC1B in negative regulation of the epithelial-mesenchymal transition (EMT) program in (pancreatic) epithelial cells
RAC1B: A Guardian of the Epithelial Phenotype and Protector Against Epithelial-Mesenchymal Transition. Rabea Zinn, et al. Cells. 2019 Dec;8(12):1569. PMC6952788, F6

Cartoon illustrating the role of RAC1B in negative regulation of the epithelial-mesenchymal transition (EMT) program in (pancreatic) epithelial cells. Upon exposure to EMT inducers such as TGF-β1, epithelial cells—characterized by high RAC1B and E-cadherin expression, and low SNAIL—activate MEK-ERK signaling leading to downregulation of epithelial marker genes such as CDH1 and concomitant upregulation of mesenchymal marker genes such as SNAI1. The resulting mesenchymal phenotype is characterized by low RAC1B and E-cadherin expression but high SNAIL expression, a spindle-shaped cellular morphology, and a motile phenotype. RAC1B blocks this transition by interfering with TGF-β1-induced activation of the ERK pathway and in particular ERK2. Green arrows indicate activation, while the red line indicates suppression. For details see text.

Automatic matches of the figure's words to Homo sapiens gene names (unchecked): SNAI1, CDH1, TGFB1
